Canonical and non-canonical Notch signaling
Homo sapiens pathway, WikiPathways WP3845
Classified as: signaling pathway; Notch signaling pathway

This pathway is based on figure 1 of "Alteration of Notch signaling in skeletal development and disease" (see bibliography). In the NOTCH signaling pathway, mammals have 11 ligands (JAG, DLL, DLK, etc.) and 4 NOTCH receptors (NOTCH1,2,3,4). The pathway is activated by the interaction between a ligand in a ligand expressing cell and a NOTCH receptor in an adjacent, receptor expressing cell.  At this point, proteases (ADAM10 and PSEN1/2) cleave the intracellular domain (NICD) of the NOTCH protein from the extracellular domain (NECD). In the canonical pathway, NICD travels into the nucleus where it forms a transcription complex with other proteins (RBPJ and MAML1,2,3). This transcriptional complex regulates the transcription of downstream canonical target genes, such as HES1 and HEY1. In the non-canonical pathway, otherwise known as RBPJ-independent NOTCH signaling, NOTCH can activate through R-Ras to promote cell adhesion. Alternatively, NOTCH may interact with IKKa in the NF-kB pathway, or LEF1 in the Wnt pathway.While the role that the canonical NOTCH pathway plays in skeletal biology is well understood, our understanding of the role of the non-canonical pathway remains primitive.

How the pathway is wired (the order is not curated; it follows the arrows of the diagram):
1. [Cell Adhesion] -- NOTCH non-canonical targets
2. Ligands (DLL4, JAG2, JAG1, DLL3, DLK1, DLK2, MAGP1 (MFAP1), DLL1, MAGP2 (MFAP2), NB3 (CNTN6), DNER) binds (NOTCH3, NOTCH1, NOTCH2, NOTCH4)
3. (NOTCH3, NOTCH1, NOTCH2, NOTCH4) modifies NICD (promoted by (PSEN2, PSEN1), ADAM10)
4. NICD leads to NICD (MAML2:RBPJ:MAML1:MAML3 complex)
5. NICD leads to NICD (IKKa (CHUK))
6. NICD leads to NICD (LEF1)
7. NICD leads to NICD (RRAS)
8. NICD (MAML2:RBPJ:MAML1:MAML3 complex) leads to Canonical target genes (HES1, HEY1)
9. NICD (IKKa (CHUK)) leads to [NF-kB Pathway]
10. [NF-kB Pathway] -- NOTCH non-canonical targets
11. NICD (LEF1) leads to [Unknown] [nucleus]
12. [Unknown] [nucleus] -- NOTCH non-canonical targets

Members (27): MAML2, DLL4, JAG2, JAG1, DLL3, DLK1, RBPJ, HES1, LEF1, DLK2, RRAS, MFAP1, DLL1, PSEN2, MFAP2, CHUK, CNTN6, MAML1, HEY1, DNER, MAML3, PSEN1, ADAM10, NOTCH3, NOTCH1, NOTCH2, NOTCH4

Linked pathways: NF-kB Pathway; Unknown; Cell Adhesion
Diagram labels: Signal receiving cell; Signal sending cell; Nucleus; Cytoplasm
Notes on components:
- [Unknown]: Identifier Not Found
- [Cell Adhesion]: Identifier Not Found
References:
- Tao J et al. (2010) Alteration of Notch signaling in skeletal development and disease. Ann N Y Acad Sci. PMID 20392245